Pathway figure: Transcriptome Analysis of Breast Muscle Reveals Pathways Related to Protein Deposition in High Feed Efficiency of Native Turkeys
Paper: Transcriptome Analysis of Breast Muscle Reveals Pathways Related to Protein Deposition in High Feed Efficiency of Native Turkeys. Zahra Pezeshkian, et al. Animals (Basel). 2022 May;12(10):1240. PMC9138110, F11
Possible Homo sapiens genes, matched automatically to the figure's text: CD36, ACSBG2, PSPH, GATM, GNMT, PHGDH

Caption: Three important pathways which were significant in HFE turkeys, including glycine, serine, and threonine metabolism, the adipocytokine signaling pathway, and the biosynthesis of amino acids (created with BioRender.com, accessed on 10 April 2022).
